# Pentatricopeptide repeat containing
Organism: Homo sapiens
Source: HGNC, mainclass

Members (7):
- LRPPRC, MRPS27, POLRMT, PRORP, PTCD1, PTCD2, PTCD3